A biochemical reaction

[Equation]
ATP + Holo-[carboxylase] + HCO3- <=> ADP + Orthophosphate + Carboxybiotin-carboxyl-carrier protein

[Compounds]
- ATP (C00002, C10H16N5O13P3)
- ADP (C00008, C10H15N5O10P2)
- Orthophosphate (C00009, H3PO4)
- HCO3- (C00288, HCO3)
- Carboxybiotin-carboxyl-carrier protein (C04419, C18H26N5O6SR2)
- Holo-[carboxylase] (C06250, C17H27N5O4SR2)

[Substrate-product pairs]
- ATP / ADP (RC00002)
- Carboxybiotin-carboxyl-carrier protein / Holo-[carboxylase] (RC00253)

The reaction described above: biotin-carboxyl-carrier-protein:carbon-dioxide ligase (ADP-forming)
KEGG reaction R04385

[Enzymes]
- biotin carboxylase (EC 6.3.4.14)

[Orthologs]
- acetyl-CoA carboxylase, biotin carboxylase subunit (accC, K01961): Arabidopsis CAC2; E. coli accC
- acetyl-CoA carboxylase / biotin carboxylase 1 (ACACA, K11262): human ACACA, ACACB; budding yeast HFA1, ACC1; Arabidopsis ACC1, ACC2
- acetyl-CoA/propionyl-CoA/long-chain acyl-CoA carboxylase, biotin carboxylase, biotin carboxyl carrier protein (bccA, pccA, K11263)

[Comment]
- the first step of two-step reaction (see R00742, R04385+R04386)
- subsequently R04386

[Cross-references]
- RHEA: 13504
